Type: complex
Organism: Homo sapiens

Curated causal relations that act on it:
JUN (Transcription factor Jun) is a component of [this complex].
  Evidence (PMID 9732876; Homo sapiens): These results show a ligand-dependent association of smad3 with c-jun

SMAD3 (SMAD family member 3) is a component of [this complex].
  Evidence (PMID 9732876; Homo sapiens): These results show a ligand-dependent association of smad3 with c-jun

Regulated entity: SMAD3/JUN
Identifier: SIGNOR-C86
Members: JUN, SMAD3